Automatic matches of the figure's words to Homo sapiens gene names (unchecked): APC, CD4, LAT, LCK, PLCG1, RHOH, ZAP70, GRB2, SOS1, VAV1, RASGRP1, THEMIS, PKD2, GANAB, TESPA1, TRAF3IP3

Caption: Schematic diagram of αβT cell receptor (TCR) signaling pathway. TCR engagement by pMHC expressed on antigen-presenting cells (APC) induces phosphorylation of CD3 ITAMs by Lck. Zap70 binds to phosphorylated ITAMs and is phosphorylated as well by Lck. The activated Zap70 then phosphorylates Lat, which induces recruitment of adaptor proteins (Gads, Adap, Slp76, and Grb2) and signaling molecules (PLCγ1, Sos1, Vav1). Phospho-PLCγ1 catalyzes hydrolysis of PIP2, resulting in generation of DAG and IP3. DAG leads to translocation of Rasgrp1 and PKCθ to the plasma membrane, resulting in activation of Ras/MAPK pathway and NF-κB pathway. IP3 stimulates endoplasmic reticulum (ER) for the releases of calcium ions, which activate NFAT pathway. Shp1 dephosphorylates a broad range of signaling molecules including Lck, CD3, Zap70, Lat, Slp76, and Vav1, to finely tune TCR signal
Paper: T cell receptor signaling for γδT cell development. Ryunosuke Muro, et al. Inflamm Regen. 2019;39:6. PMC6437992, Fig. 1
Pathway figure: ABT cell receptor (TCR) signaling pathway
